Proposed stretch activation (SA) mechanisms for mammalian skeletal muscle fibers
A myosin-based mechanism for stretch activation and its possible role revealed by varying phosphate concentration in fast and slow mouse skeletal muscle fibers. Chad R. Straight, et al. Am J Physiol Cell Physiol. 2019 Dec 1;317(6):C1143-C1152. PMC6957385, F6

Proposed stretch activation (SA) mechanisms for mammalian skeletal muscle fibers. The standard, accepted cross-bridge cycle pathway () is shown outlined in blue, while our proposed pathways for cross-bridges subjected to stretch and Pi are shown outlined in green for soleus (A) and purple for extensor digitorum longus (EDL) (B). The green-colored lever arm of myosin indicates a pre-power stroke state, while the red lever arm indicates a post-power stroke state. For both fiber types, the detachment of myosins (with ADP and Pi bound) from actin due to stretch and Pi binding is responsible for the phase 2 decrease in tension (see ). However, for soleus, the stretch and Pi reverse the myosin power stroke (green arrow), making this population of weakly bound myosins, along with the other myosins in this same state, primed to reattach and generate greater force than if stretch had not occurred. This reattachment is responsible for the phase 3 force regeneration and phase 3 peak (stretch activation). Because we do not know whether Pi binds to myosin and then stretch alters the myosin conformation, or vice versa, we do not indicate any intermediaries in the green pathway. For EDL, the pathway differs from the soleus in that Pi and stretch do not reverse the power stroke (purple arrow pathway); instead, myosin detaches in response to stretch when in the presence of Pi. We do not mean to imply that the green pathway is exclusively available to soleus myosin and the purple only to EDL myosins. A small fraction of EDL myosins likely take the green pathway (shown in A), and this may explain why some SA occurs in EDL fibers, but their probability of using the purple pathway becomes higher with increasing Pi concentration ([Pi]).

Text mining of the figure suggests these Homo sapiens genes: WDTC1
